A compound

[Reactions]
Aldopyranose + NAD+ <=> this compound + NADH + H+ (R10428, EC 1.1.1.359)
Aldopyranose + NADP+ <=> this compound + NADPH + H+ (R10429, EC 1.1.1.359)

The compound described above: Aldono-1,5-lactone
KEGG compound C20616

[Comment]
Generic compound in reaction hierarchy

[Cross-references]
PubChem: 172232340
